A human disease entry

Genes
- CYP4V2 (cytochrome P450 family 4 subfamily V member 2)

The disease described above: Bietti crystalline corneoretinal dystrophy
KEGG disease H02107
Category: Nervous system disease

Bietti crystalline corneoretinal dystrophy (BCD) is an autosomal recessive retinal dystrophy characterized by crystalline deposits in the retina, followed by progressive atrophy of the retinal pigment epithelium (RPE), choriocapillaris, and photoreceptors. BCD usually occurs in the second or third decade of life. CYP4V2 has been identified as the causative gene for BCD.

Parent group
- Familial flecked retina syndrome

Classification
- Human diseases in ICD-11 classification > 09 Diseases of the visual system > Disorders of the eyeball posterior segment > Disorders of the choroid > 9B61  Choroidal dystrophy

Cross-references
- ICD-11: 9B61
- MeSH: C535440
- OMIM: 210370

References
- Ng DS et al. Genetics of Bietti Crystalline Dystrophy. Asia Pac J Ophthalmol (Phila) 5:245-52 (2016) doi:10.1097/APO.0000000000000209
- Ji SX et al. Bietti crystalline dystrophy with bilateral macular holes. Retin Cases Brief Rep 3:361-3 (2009) doi:10.1097/ICB.0b013e3181780832
- Li A et al. Bietti crystalline corneoretinal dystrophy is caused by mutations in the novel gene CYP4V2. Am J Hum Genet 74:817-26 (2004) doi:10.1086/383228
- Lin J et al. Recessive mutations in the CYP4V2 gene in East Asian and Middle Eastern patients with Bietti crystalline corneoretinal dystrophy. J Med Genet 42:e38 (2005) doi:10.1136/jmg.2004.029066
